Regulator: INO2
Species: Saccharomyces cerevisiae S288C
Database: Saccharomyces Genome Database
Regulator gene: YDR123C, Ino2p

Targets (77):
- SNR17A (snR17a), ncRNA: chromatin immunoprecipitation-chip
- CDS1 (YBR029C), phosphatidate cytidylyltransferase: chromatin immunoprecipitation-chip
- RKM3 (YBR030W), protein-lysine N-methyltransferase: chromatin immunoprecipitation-chip
- TYR1 (YBR166C), prephenate dehydrogenase (NADP(+)): chromatin immunoprecipitation-chip, cellular response to heat
- RVS161 (YCR009C), amphiphysin-like protein RVS161: chromatin immunoprecipitation-chip, cellular response to heat
- PWP2 (YCR057C), snoRNA-binding rRNA-processing protein PWP2: chromatin immunoprecipitation-chip
- KNH1 (YDL049C), Knh1p: chromatin immunoprecipitation-chip
- DHH1 (YDL160C), DExD/H-box ATP-dependent RNA helicase DHH1: chromatin immunoprecipitation-chip, cellular response to heat
- ATG31 (YDR022C), Atg31p: chromatin immunoprecipitation-chip, cellular response to heat
- SWI5 (YDR146C), DNA-binding transcription factor SWI5: chromatin immunoprecipitation-chip
- EKI1 (YDR147W), bifunctional choline kinase/ethanolamine kinase EKI1: chromatin immunoprecipitation-chip
- STB3 (YDR169C), Stb3p: chromatin immunoprecipitation-chip
- YDR169C-A, uncharacterized protein: chromatin immunoprecipitation-chip
- PRO1 (YDR300C), glutamate 5-kinase: chromatin immunoprecipitation-chip, cellular response to heat
- ITR1 (YDR497C), myo-inositol transporter ITR1: chromatin immunoprecipitation-chip
- GIN4 (YDR507C), protein kinase GIN4: chromatin immunoprecipitation-chip, cellular response to heat
- WBP1 (YEL002C), dolichyl-diphosphooligosaccharide-protein glycotransferase: chromatin immunoprecipitation-chip, cellular response to heat
- RPN3 (YER021W), proteasome regulatory particle lid subunit RPN3: chromatin immunoprecipitation-chip, cellular response to heat
- FCY2 (YER056C), purine-cytosine permease: chromatin immunoprecipitation-chip, cellular response to heat
- CCA1 (YER168C), tRNA adenylyltransferase: chromatin immunoprecipitation-chip, cellular response to heat
- ATG18 (YFR021W), phosphoinositide binding protein ATG18: chromatin immunoprecipitation-chip, cellular response to heat
- RSC8 (YFR037C), Rsc8p: chromatin immunoprecipitation-chip, cellular response to heat
- PHB1 (YGR132C), prohibitin subunit PHB1: chromatin immunoprecipitation-chip, cellular response to heat
- KEL2 (YGR238C), Kel2p: chromatin immunoprecipitation-chip
- YHL015W-A, uncharacterized protein: chromatin immunoprecipitation-chip, cellular response to heat
- OPI1 (YHL020C), transcriptional regulator OPI1: chromatin immunoprecipitation-chip
- ARN1 (YHL040C), siderophore transporter: chromatin immunoprecipitation-chip, cellular response to heat
- TDA3 (YHR009C), Tda3p: chromatin immunoprecipitation-chip, cellular response to heat
- VMA10 (YHR039C-A), H(+)-transporting V1 sector ATPase subunit G: chromatin immunoprecipitation-chip, cellular response to heat
- MSH1 (YHR120W), mismatch repair ATPase MSH1: chromatin immunoprecipitation-chip, cellular response to heat
- STB5 (YHR178W), Stb5p: chromatin immunoprecipitation-chip, cellular response to heat
- YIL001W, uncharacterized protein: chromatin immunoprecipitation-chip, cellular response to heat
- EMC5 (YIL027C), Emc5p: chromatin immunoprecipitation-chip, cellular response to heat
- NET1 (YJL076W), Net1p: microarray RNA expression level
- MEF2 (YJL102W), mitochondrial elongation factor MEF2: chromatin immunoprecipitation-chip, cellular response to heat
- GSM1 (YJL103C), Zn(II)2Cys6 transcription factor GSM1: chromatin immunoprecipitation-chip, cellular response to heat
- RPB4 (YJL140W), DNA-directed RNA polymerase II subunit RPB4: chromatin immunoprecipitation-chip
- YAK1 (YJL141C), serine/threonine protein kinase YAK1: chromatin immunoprecipitation-chip
- INO1 (YJL153C), inositol-3-phosphate synthase INO1: chromatin immunoprecipitation-chip
- ISY1 (YJR050W), Isy1p: chromatin immunoprecipitation-chip, cellular response to heat
- YJR098C, uncharacterized protein: chromatin immunoprecipitation-chip, cellular response to heat
- SOD1 (YJR104C), superoxide dismutase SOD1: chromatin immunoprecipitation-chip
- ADO1 (YJR105W), adenosine kinase: chromatin immunoprecipitation-chip
- YJR142W, uncharacterized protein: chromatin immunoprecipitation-chip, cellular response to heat
- FAS1 (YKL182W), tetrafunctional fatty acid synthase subunit FAS1: chromatin immunoprecipitation-chip
- SMF3 (YLR034C), putative divalent metal ion transporter SMF3: chromatin immunoprecipitation-chip
- TRX1 (YLR043C), thioredoxin TRX1: chromatin immunoprecipitation-chip, cellular response to heat
- LAM6 (YLR072W), Lam6p: chromatin immunoprecipitation-chip, cellular response to heat
- ARP6 (YLR085C), Arp6p: chromatin immunoprecipitation-chip, cellular response to heat
- MMS22 (YLR320W), Mms22p: chromatin immunoprecipitation-chip, cellular response to heat
- SPO77 (YLR341W), Spo77p: chromatin immunoprecipitation-chip, cellular response to heat
- HMG1 (YML075C), hydroxymethylglutaryl-CoA reductase (NADPH) HMG1: chromatin immunoprecipitation-chip
- RSC9 (YML127W), Rsc9p: chromatin immunoprecipitation-chip, cellular response to heat
- STV1 (YMR054W), H(+)-transporting V0 sector ATPase subunit a: chromatin immunoprecipitation-chip, cellular response to heat
- PDL32 (YMR087W), putative ADP-ribose 1''-phosphate phosphatase: chromatin immunoprecipitation-chip, cellular response to heat
- FMP42 (YMR221C), Fmp42p: chromatin immunoprecipitation-chip, cellular response to heat
- FCP1 (YMR277W), protein serine/threonine phosphatase: chromatin immunoprecipitation-chip, cellular response to heat
- YKU70 (YMR284W), ATP-dependent DNA helicase YKU70: chromatin immunoprecipitation-chip, cellular response to heat
- PSD1 (YNL169C), phosphatidylserine decarboxylase 1: chromatin immunoprecipitation-chip
- APC1 (YNL172W), anaphase promoting complex subunit 1: chromatin immunoprecipitation-chip, cellular response to heat
- MRPL17 (YNL252C), mitochondrial 54S ribosomal protein mL46 MRPL17: chromatin immunoprecipitation-chip, cellular response to heat
- CSE2 (YNR010W), Cse2p: chromatin immunoprecipitation-chip, cellular response to heat
- ACC1 (YNR016C), acetyl-CoA carboxylase ACC1: chromatin immunoprecipitation-chip
- TIM23 (YNR017W), protein transporter TIM23: chromatin immunoprecipitation-chip
- MNT4 (YNR059W), putative alpha-1,3-mannosyltransferase: chromatin immunoprecipitation-chip, cellular response to heat
- RPL33B (YOR234C), 60S ribosomal protein eL33 RPL33B: chromatin immunoprecipitation-chip
- MBF1 (YOR298C-A), multiprotein-bridging factor 1: microarray RNA expression level
- COT1 (YOR316C), metal cation transporter COT1: chromatin immunoprecipitation-chip
- YOR316C-A, uncharacterized protein: chromatin immunoprecipitation-chip
- FAA1 (YOR317W), long-chain fatty acid-CoA ligase FAA1: chromatin immunoprecipitation-chip
- FIT3 (YOR383C), Fit3p: microarray RNA expression level
- MRX11 (YPL041C), Mrx11p: chromatin immunoprecipitation-chip, cellular response to heat
- GIP3 (YPL137C), protein phosphatase regulator GIP3: chromatin immunoprecipitation-chip, cellular response to heat
- FRK1 (YPL141C), protein kinase FRK1: chromatin immunoprecipitation-chip, cellular response to heat
- MRX4 (YPL168W), Mrx4p: chromatin immunoprecipitation-chip, cellular response to heat
- FAS2 (YPL231W), trifunctional fatty acid synthase subunit FAS2: chromatin immunoprecipitation-chip
- CIT3 (YPR001W), citrate (Si)-synthase CIT3: chromatin immunoprecipitation-chip, cellular response to heat
